ZNF264 (zinc finger protein 264)
Signalling relations curated in SPIKE. Organism: Homo sapiens.

Upstream: ATM regulates (effect not stated) ZNF264 by phosphorylation [Matsuoka 2007, PMID 17525332]